Organism: Mus musculus
Source: PhosphoSitePlus regulatory sites

Modified sites with a known effect (2):
- S159 phosphorylation: DGSCSSSsPPLPVLG | function: protein degradation | process: signaling pathway regulation | note: represses expression of gluconeogenic genes and glucose output | PMID 22521266
- S197 phosphorylation: SATDSDGsPLSNSQP | function: protein degradation | process: signaling pathway regulation | note: represses expression of gluconeogenic genes and glucose output | PMID 22521266

Protein: Dusp6 (dual specificity phosphatase 6)
Protein type: EC 3.1.3.16; EC 3.1.3.48; Motility/polarity/chemotaxis; PHOSPHATASE; Protein phosphatase, dual-specificity
UniProt: Q9DBB1
